MNXR186453: violaxanthin de-epoxidase

Reaction: all-trans-zeaxanthin + 2 H2O = 2 L-ascorbate + all-trans-violaxanthin
Not balanced or not checked.
EC numbers: 1.23.5.1 (violaxanthin de-epoxidase)

The same reaction in each source database:
- ModelSEED rxn45706: 2 L-Ascorbate + 2 H+ + Violaxanthin = 2 H2O + Zeaxanthin
